SynGO synapse annotation of RPL8
Organism: Homo sapiens
Type: Gene Ontology causal activity model
Rationale: Human PSD was isolated from neocortical biopsies of nine adults and subjected to mass-spectrometry analysis. Supplementary Table 12 lists 748 proteins that were detected in all three replicates ("consensus hPSD").. Experimental description: "Biopsies of adults"
Gene products: RPL8

Annotated activities:
1. activity of RPL8 [cell fractionation, mass spectrometry: PMID 21170055]
   occurs in: postsynaptic density (part of neocortex) [PMID 21170055]